The mechanism by which PAC induces apoptosis by blocked the Notch/PTEN/AKT axis in gastric cancer cells
Penicilazaphilone C, a New Azaphilone, Induces Apoptosis in Gastric Cancer by Blocking the Notch Signaling Pathway. Ming Wang, et al. Front Oncol. 2020;10:116. PMC7026506, F6

Schematic illustration of the mechanism by which PAC induces apoptosis by blocked the Notch/PTEN/AKT axis in gastric cancer cells. Ub, ubiquitin.

Automatic matches of the figure's words to Mus musculus gene names (unchecked): Pten, Hes1, Cor
